Enzyme: C-19 steroid 1alpha-hydroxylase
EC 1.14.15.19
Class: Oxidoreductases > Acting on paired donors, with incorporation or reduction of molecular oxygen > With reduced iron-sulfur protein as one donor, and incorporation of one atom of oxygen into the other donor
Systematic name: testosterone,reduced-ferredoxin:oxygen oxidoreductase (1alpha-hydroxylating)
Also called: CYP260A1

## Reaction
  testosterone + 2 reduced ferredoxin [iron-sulfur] cluster + O2 + 2 H+ = 1alpha-hydroxytestosterone + H2O + 2 oxidized ferredoxin [iron-sulfur] cluster

## Reactions in KEGG
  Testosterone + Reduced ferredoxin + Oxygen + H+ <=> 1alpha-Hydroxytestosterone + H2O + Oxidized ferredoxin (R11349)

## Substrates
  testosterone; reduced ferredoxin [iron-sulfur] cluster; O2; H+

## Products
  1alpha-hydroxytestosterone; H2O; oxidized ferredoxin [iron-sulfur] cluster

## Comment
  The enzyme, characterized from the bacterium Sorangium cellulosum, is a class I cytochrome P-450, and uses ferredoxin as its electron donor [1]. It was shown to act on several C-19 steroid substrates, including testosterone, androstenedione, testosterone-acetate and 11-oxoandrostenedione [2].

## Orthologs
  C-19 steroid 1alpha-hydroxylase (CYP260A1, K27595)

## History
  EC 1.14.15.19 created 2016

## References
  Ewen KM et al. Genome mining in Sorangium cellulosum So ce56: identification and characterization of the homologous electron transfer proteins of a myxobacterial  cytochrome P450. J Biol Chem 284:28590-8 (2009) PMID:19696019
  Khatri Y et al. Substrate Hunting for the Myxobacterial CYP260A1 Revealed New 1alpha-Hydroxylated Products from C-19 Steroids. Chembiochem 17:90-101 (2016) PMID:26478560
